Pathway figure: Tec1 Mediates the Pheromone Response of the White Phenotype of Candida albicans: Insights into the Evolution of New Signal Transduction Pathways
Paper: Tec1 Mediates the Pheromone Response of the White Phenotype of Candida albicans: Insights into the Evolution of New Signal Transduction Pathways. Nidhi Sahni, et al. PLoS Biol. 2010 May;8(5):e1000363. PMC2864266, F6

Caption: (A) A comparison of common components in the S. cerevisiae filamentation pathway, pheromone response pathway, and osmolarity pathway. pm, plasma membrane. (B) A comparison of common components of the S. cerevisiae pheromone response pathway, the C. albicans opaque cell pheromone response pathway, and the C. albicans white cell pheromone response pathway. pher., pheromone. (C) Derivation of the three major portions of the white cell pheromone response pathway.
